Exchange and demand reactions in an organism that the file does not name
Subsystem of Published model iTL885, a genome-scale metabolic model of an organism that the file does not name. It holds 158 reactions.

Boundary reactions, extracellular, leaves the system: CGLY; EPST; FEST; FMN; BT; F6P; G1P; G6P; GL3P; LCYST; TPP; THMP; XTSN; CHITO; CHIT; INDETH; G3PI; GLCN; MALTR; AGM; PTRSC; XYLAN; 3PG; IPPMAL; HPRO; D6PGC; ACTAC; DALA; OAA; PEP; GA6P; METL; C60COA; LACT; 3PSER; OBUT; 2PG; 3MOP; GABA; PABA; ALAV; AONA; AOL; LAOL; AC; ACAL; AD; ADN; AKG; ALA; ATN; SAM; ARAB; LARAB; ARG; ASN; ASP; CELLOB; CHO; CIT; CO2; CYTS; CYS; LLCT; CYTD; DA; DANNA; DC; DG; DIN; DTTP; DU; ERGOST; FOR; FRU; FUM; GLAC; GLAL; GLN; GLU; GLX; GLY; GL; GSN; OGT; RGT; GN; H; HIS; ILE; MYOI; INS; DLAC; LLAC; LNST; LEU; LYS; MAL; MLT; MAN; MNT; MET; NICA; NAG; NADP; NMN; ORN; PHAL; PAP; PC; PHE; PNTO; PPI; PRO; PYR; RIBOL; RMN; RIB; RIBFLAV; SOT; SER; H2SO3; SPRMD; SPRM; SOR; SUCC; SUC; THM; THR; THYM; DT; TRE; TRP; TYR; UMP; URA; UREA; URI; VAL; XAN; XOL; ZYMST; HSER; XYL; ETH; FRMD; 13GLUCAN; CELLU; CELLOT.
Boundary reactions, extracellular, both ways: SLF; NA; K; FE2; H2O; NH3; PI; GLC; O2.